MNXR195855: reaction in the MetaNetX namespace

Reaction: 2 2-formylindan-1-one (MNXM1370734) + O2 (MNXM735438) = 2 CO2 (MNXM13) + 2 indan-1-one (MNXM1480)
Mass and charge balanced.

The same reaction in each source database:
- KEGG R05540: 2 Indanone + 2 CO2 <=> 2 2-Formyl-1-indanone + Oxygen
